# TFAP2B (transcription factor AP-2 beta)

Organism: Homo sapiens
Source: CollecTRI2
Regulator class: DNA-binding transcription factor
Content: signed links from curated resources and from text mining of abstracts (ExTRI2); counts in brackets are statements of an increase or a decrease

Activated targets (28):
- BCL2 (BCL2 apoptosis regulator): ExTRI2 (2 up, 0 down); PMID 31182639
- CCL2 (C-C motif chemokine ligand 2): ExTRI2, CytReg (8 up, 0 down); PMID 19022887, 20097161
- CCND1 (cyclin D1): ExTRI2; PMID 36123698
- COL8A2 (collagen type VIII alpha 2 chain): ExTRI2; PMID 30552118
- CRYAB (crystallin alpha B): ExTRI2, TRRUST, SIGNOR (6 up, 0 down); PMID 21556774
- CTNNB1 (catenin beta 1): ExTRI2; PMID 35468900
- CYS1 (cystin 1): ExTRI2; PMID 36710876
- DBH (dopamine beta-hydroxylase): ExTRI2 (3 up, 0 down); PMID 26598443, 18424435, 20875861
- ERBB2 (erb-b2 receptor tyrosine kinase 2): ExTRI2, TRRUST, GEREDB, NTNU Curated (4 up, 0 down); PMID 10645007, 11485026, 8895516
- IL2RB (interleukin 2 receptor subunit beta): ExTRI2; PMID 29972820
- IL6 (interleukin 6): ExTRI2 (2 up, 0 down); PMID 16954217, 20097161, 20019683
- JUN (Jun proto-oncogene, AP-1 transcription factor subunit): ExTRI2; PMID 29972820
- KIT (KIT proto-oncogene, receptor tyrosine kinase): ExTRI2; PMID 9687504
- MAPK1 (mitogen-activated protein kinase 1): ExTRI2; PMID 29972820
- MMP2 (matrix metallopeptidase 2): ExTRI2, GEREDB (6 up, 0 down); PMID 12741683, 11310795, 11423987, 29972820
- MMP9 (matrix metallopeptidase 9): ExTRI2; PMID 29972820
- MTOR (mechanistic target of rapamycin kinase): ExTRI2; PMID 35468900
- PHOX2B (paired like homeobox 2B): ExTRI2; PMID 20875861
- PKHD1 (PKHD1 ciliary IPT domain containing fibrocystin/polyductin): ExTRI2; PMID 36710876
- PNMT (phenylethanolamine N-methyltransferase): ExTRI2; PMID 20875861
- PRRT2 (proline rich transmembrane protein 2): ExTRI2; PMID 16373417
- PTGDS (prostaglandin D2 synthase): ExTRI2, HTRI, TRRUST, SIGNOR, DoRothEA_A (8 up, 0 down); PMID 15743775, 17574780
- PTGS2 (prostaglandin-endoperoxide synthase 2): ExTRI2 (2 up, 0 down); PMID 31113934
- STAT3 (signal transducer and activator of transcription 3): ExTRI2; PMID 29972820
- TNF (tumor necrosis factor): ExTRI2, GOA, GEREDB (3 up, 0 down); PMID 16373396
- TP53 (tumor protein p53): ExTRI2; PMID 21556774
- USP22 (ubiquitin specific peptidase 22): ExTRI2 (2 up, 0 down); PMID 36123698
- ZP4 (zona pellucida glycoprotein 4): ExTRI2; PMID 30552118

Repressed targets (16):
- ABCA1 (ATP binding cassette subfamily A member 1): ExTRI2; PMID 21345437
- ADIPOQ (adiponectin, C1Q and collagen domain containing): ExTRI2, TRRUST, SIGNOR, NTNU Curated (0 up, 17 down); PMID 19325541, 16954217, 20097161, 21345437, 20019683, 23285067
- CAT (catalase): ExTRI2; PMID 11423987
- CRX (cone-rod homeobox): GOA; PMID 20607706
- DRD1 (dopamine receptor D1): ExTRI2, TRRUST, TFactS, DoRothEA_A (0 up, 2 down); PMID 10640692
- GFAP (glial fibrillary acidic protein): ExTRI2; PMID 33689532
- HNF4A (hepatocyte nuclear factor 4 alpha): ExTRI2; PMID 28277615
- IGFBP5 (insulin like growth factor binding protein 5): ExTRI2, GOA (1 up, 1 down); PMID 7559606
- IRS1 (insulin receptor substrate 1): ExTRI2, NTNU Curated (0 up, 5 down); PMID 20097161
- KDR (kinase insert domain receptor): ExTRI2 (0 up, 3 down); PMID 31492751
- KISS1 (KiSS-1 metastasis suppressor): ExTRI2; PMID 16260418
- LEP (leptin): ExTRI2, NTNU Curated (1 up, 6 down); PMID 20065963, 20019683, 21686128
- MYCN (MYCN proto-oncogene, bHLH transcription factor): ExTRI2; PMID 26598443
- SOD2 (superoxide dismutase 2): ExTRI2, NTNU Curated (0 up, 4 down); PMID 11278550
- TERT (telomerase reverse transcriptase): ExTRI2; PMID 28259895
- TFAP2A (transcription factor AP-2 alpha): ExTRI2; PMID 8321221, 15743775

Targets with no sign in the literature, given a positive sign by the database's default rules (23):
- SLC6A4 (solute carrier family 6 member 4): ExTRI2; PMID 19778525, 18358611
- MAOA (monoamine oxidase A): ExTRI2; PMID 19778525
- SLC12A5 (solute carrier family 12 member 5): ExTRI2; PMID 36497119
- APOE (apolipoprotein E): ExTRI2; PMID 22325097
- SNAI2 (snail family transcriptional repressor 2): ExTRI2; PMID 30026878
- MAOB (monoamine oxidase B): ExTRI2; PMID 16427095
- EDNRA (endothelin receptor type A): ExTRI2; PMID 33837257
- BMP10 (bone morphogenetic protein 10): ExTRI2; PMID 33837257
- NOS3 (nitric oxide synthase 3): ExTRI2; PMID 33837257
- CD36 (CD36 molecule (CD36 blood group)): NTNU Curated; PMID 20659467
- IRAK2 (interleukin 1 receptor associated kinase 2): ExTRI2, TFactS; PMID 15670593
- EPAS1 (endothelial PAS domain protein 1): ExTRI2; PMID 33837257
- ECE1 (endothelin converting enzyme 1): ExTRI2; PMID 33837257
- ATP2A3 (ATPase sarcoplasmic/endoplasmic reticulum Ca2+ transporting 3): ExTRI2; PMID 33837257
- PLAUR (plasminogen activator, urokinase receptor): TFactS
- EDNRB (endothelin receptor type B): ExTRI2; PMID 33837257
- SLC32A1 (solute carrier family 32 member 1): ExTRI2; PMID 37198238
- KCNA2 (potassium voltage-gated channel subfamily A member 2): ExTRI2; PMID 33837257
- CACNB2 (calcium voltage-gated channel auxiliary subunit beta 2): ExTRI2; PMID 33837257
- SNAI1 (snail family transcriptional repressor 1): ExTRI2; PMID 30026878
- BMP2 (bone morphogenetic protein 2): ExTRI2, GOA; PMID 21829553
- BMP4 (bone morphogenetic protein 4): ExTRI2, GOA; PMID 21829553
- GDF2 (growth differentiation factor 2): ExTRI2; PMID 33837257
